MTNR1A (Homo sapiens): relations recorded in Comparative Toxicogenomics Database
This database curates links between chemicals and genes. Its gene-to-gene pairs are inferred by rule, often only because both genes are linked to the same chemical, so the cited papers may not show a direct effect.

MTNR1A has its state changed by CYP3A4 [PMID 24016712, 28027439].
MTNR1A is affected by 4,4'-sulfonyldiphenol [PMID 31601247]; Resveratrol; acenaphthenes; agomelatine; benzo[a]pyrene [PMID 27901495]; benzo[a]pyrene diol epoxide I [PMID 35940284]; bisphenol A [PMID 31601247]; cadmium dichloride [PMID 12160620, 23741332]; carbaryl [PMID 28027439]; carbofuran [PMID 28027439]; chrysoeriol; disodium selenite [PMID 18175754]; endocannabinoid [PMID 30102254]; fonofos [PMID 22847954]; fulvestrant [PMID 31601247]; melatonin [PMID 23591044, 28238930, 29330934, 35878799]; parathion [PMID 22847954]; terbufos [PMID 22847954].